iMM1415: Selenoamino acid metabolism
Organism: Mus musculus
12 reactions and 17 genes.

- H2O + Se-Adenosylselenohomocysteine -> Adenosine + Selenohomocysteine in the cytosol. Se-Adenosylselenohomocysteine hydrolase (EC 3.3.1.1), encoded by Ahcyl2 or Ahcy or Ahcyl1 or Ahcyl1.
- Selenohomocysteine + L-Serine -> H2O + Selenocystathionine in the cytosol. Selanocystathionine beta-synthase (EC 4.2.1.22), encoded by Cbs.
- H2O + Selenocystathionine -> 2-Oxobutanoate + Ammonium + Selenocysteine in the cytosol. Selanocystathionine g-lyase (EC 4.4.1.1), encoded by Cth or Cth.
- Dithiothreitol + Selenocysteine -> L-Alanine + Oxidized dithiothreitol + H+ + Selenide in the cytosol. Selenocysteine lyase, encoded by Scly.
- ATP C10H12N5O13P3 + H2O + Selenide -> AMP C10H12N5O7P + Phosphate + Selenophosphate in the cytosol. Selenophosphate synthase (EC 2.7.9.3), encoded by Sephs1 or Sephs2.
- Pyridoxine 5'-phosphate + Selenocysteine -> L-Alanine + H+ + Pyridoxal 5'-phosphate + Selenide in the cytosol. Selenocysteine lyase, encoded by Scly.
- Se-Adenosylselenohomocysteine [cytosol] <-> Se-Adenosylselenohomocysteine [nucleus]. Se-adenosyl-seleno-L-homocysteine nuclear transport, no gene assigned.
- ATP C10H12N5O13P3 + H+ + Selenate -> Adenylylselenate + Diphosphate in the cytosol. Selenate adenylyltransferase (EC 2.7.7.4), encoded by Papss1 or Papss2.
- Adenylylselenate + ATP C10H12N5O13P3 -> 3'-Phosphoadenylylselenate + ADP C10H12N5O10P2 + H+ in the cytosol. Adenylyl-selenate kinase (EC 2.7.1.25), encoded by Papss1 or Papss2.
- ATP C10H12N5O13P3 + H2O + Selenomethionine -> Phosphate + Diphosphate + Se-Adenosylselenomethionine in the cytosol. Selenomethionine adenosyltransferase (EC 2.5.1.6), encoded by Mat1a or (Mat2b and Mat2a) or (Mat2b and Mat2a).
- Se-Adenosylselenomethionine [cytosol] <-> Se-Adenosylselenomethionine [nucleus]. Se-adenosyl-seleno-L-methionine nuclear transport, no gene assigned.
- DNA + Se-Adenosylselenomethionine -> DNA 5-methylcytosine + H+ + Se-Adenosylselenohomocysteine in the nucleus. DNA (cytosine-5-)-methyltransferase, nucleus, encoded by Trdmt1 or Dnmt3a or Trdmt1 or Trdmt1 or Dnmt3a or Dnmt3b or Trdmt1 or Dnmt3b or Dnmt3b or Dnmt3a or Dnmt1 or Trdmt1 or Dnmt3b or Dnmt3a or Trdmt1.

Genes: Papss1, Papss2, Trdmt1, Dnmt3a, Dnmt3b, Dnmt1, Ahcyl2, Ahcy, Ahcyl1, Scly, Cth, Cbs, Mat1a, Mat2b, Mat2a, Sephs1, Sephs2